A biochemical reaction

Equation:
UDP-glucose + Coniferyl alcohol <=> UDP + Coniferin

Compounds:
  UDP (C00015, C9H14N2O12P2)
  UDP-glucose (C00029, C15H24N2O17P2)
  Coniferyl alcohol (C00590, C10H12O3)
  Coniferin (C00761, C16H22O8)

Substrate-product pairs:
  UDP / UDP-glucose (RC00005)
  Coniferyl alcohol / Coniferin (RC00171)

Pathways:
  Phenylpropanoid biosynthesis (map00940)
  Biosynthesis of secondary metabolites (map01110)

This reaction is UDPglucose:coniferyl-alcohol 4'-beta-D-glucosyltransferase.
KEGG reaction R02594

Enzymes:
  coniferyl-alcohol glucosyltransferase (EC 2.4.1.111)

Orthologs:
  coniferyl-alcohol glucosyltransferase (UGT72E, K12356): Arabidopsis UGT72E1, UGT72E3, UGT72E2

Cross-references:
  RHEA: 23947
